MNXR119745: reaction in the MetaNetX namespace

Reaction: candicinolide (MNXM147445) + 2 a reduced ferredoxin [iron-sulfur] cluster (MNXM169) + 2 H(+) (MNXM1) + O2 (MNXM735438) = 18-hydroxy candicinolide (MNXM147692) + 2 an oxidized ferredoxin [iron-sulfur] cluster (MNXM178) + H2O (WATER)
Mass and charge balanced.
Compounds:
- candicinolide (MNXM147445; metacycM:CPD-17193), C53H75NO12, charge 0, SMILES CC1/C=C/C=C/C=C/C=C/C=C/C=C/C=C/C(O)CC2OC(O)(CC(O)CC(O)CCCC(=O)CCCC(=O)CC(=O)OC1C(C)CC(C)C(O)CC(=O)C1=CC=C(N)C=C1)CC(O)C2C
- a reduced ferredoxin [iron-sulfur] cluster (MNXM169; metacycM:Reduced-ferredoxins), Fe2S2*8, charge 1, SMILES [*][*][Fe+2]1([*][*])[S-2][Fe+3]([*][*])([*][*])[S-2]1
- H(+) (MNXM1; mnx:PROTON), H, charge 1, SMILES [H+]
- O2 (MNXM735438; chebi:15379), O2, charge 0, SMILES O=O
- 18-hydroxy candicinolide (MNXM147692; metacycM:CPD-17208), C53H75NO13, charge 0, SMILES CC1/C=C/C=C/C=C/C=C/C=C/C=C/C=C/C(O)CC2OC(O)(CC(O)CC(O)CCCC(=O)CCCC(=O)CC(=O)OC1C(C)CC(C)C(O)CC(=O)C1=CC=C(N)C=C1)CC(O)C2CO
- an oxidized ferredoxin [iron-sulfur] cluster (MNXM178; metacycM:Oxidized-ferredoxins), Fe2S2*8, charge 2, SMILES [*][*][Fe+3]1([*][*])[S-2][Fe+3]([*][*])([*][*])[S-2]1
- H2O (WATER; mnx:WATER), H2O, charge 0, SMILES [H]O[H]

The same reaction in each source database:
- MetaCyc RXN-15972: candicinolide + dioxygen + 2 a reduced ferredoxin [iron-sulfur] cluster + 2 H+ => 18-hydroxy candicinolide + H2O + 2 an oxidized ferredoxin [iron-sulfur] cluster
